Organism: Geobacter metallireducens (strain ATCC 53774 / DSM 7210 / GS-15)

Member: Bifunctional protein FolD 1, gene folD1 (Gmet_0247), UniProt Q39Z32, EC 1.5.1.5, 3.5.4.9
  (6R)-5,10-methylene-5,6,7,8-tetrahydrofolate + NADP(+) = (6R)-5,10-methenyltetrahydrofolate + NADPH [RHEA:22812]
  (6R)-5,10-methenyltetrahydrofolate + H2O = (6R)-10-formyltetrahydrofolate + H(+) [RHEA:23700]
  Function: Catalyzes the oxidation of 5,10-methylenetetrahydrofolate to 5,10-methenyltetrahydrofolate and then the hydrolysis of 5,10-methenyltetrahydrofolate to 10-formyltetrahydrofolate.
  Evidence for the pathway: by sequence model
Member: Bifunctional protein FolD 2, gene folD2 (Gmet_1162), UniProt Q39WH4, EC 1.5.1.5, 3.5.4.9
  (6R)-5,10-methylene-5,6,7,8-tetrahydrofolate + NADP(+) = (6R)-5,10-methenyltetrahydrofolate + NADPH [RHEA:22812]
  (6R)-5,10-methenyltetrahydrofolate + H2O = (6R)-10-formyltetrahydrofolate + H(+) [RHEA:23700]
  Function: Catalyzes the oxidation of 5,10-methylenetetrahydrofolate to 5,10-methenyltetrahydrofolate and then the hydrolysis of 5,10-methenyltetrahydrofolate to 10-formyltetrahydrofolate.
  Evidence for the pathway: by sequence model
Member: Serine hydroxymethyltransferase, gene glyA (Gmet_1605), UniProt Q39V87, EC 2.1.2.1
  (6R)-5,10-methylene-5,6,7,8-tetrahydrofolate + glycine + H2O = (6S)-5,6,7,8-tetrahydrofolate + L-serine [RHEA:15481]
  Cofactors: pyridoxal 5'-phosphate
  Location: Cytoplasm
  Evidence for the pathway: by sequence model

Pathway: tetrahydrofolate interconversion (one-carbon metabolism) in Geobacter metallireducens (strain ATCC 53774 / DSM 7210 / GS-15).
